# CENPC
Organism: Homo sapiens
Identifier: Q03188
Protein name: Centromere protein C

Regulation collected from pathway and interaction resources:
1. CDK1 (Cyclin-dependent kinase 1) acts on CENPC [PhosphoSite; PMID 31676716]
2. AR (Androgen receptor) regulates transcription of CENPC [HTRIdb; PMID 20610535]
3. FOXP3 (Forkhead box protein P3) regulates transcription of CENPC [HTRIdb; PMID 20554955]
4. Centromeric alpha-satellite RNA acts on CENPC [lncrnadb; PMID 17623812]
5. Phosphorylation at Thr734 by CDK1 [PhosphoSite]
6. Binding partners, no direction known: CENPA [BioGRID, HINT; PMID 27580032, 19503796, 31353180, 31475439, 35420891]; DAXX [HPRD, SPIKE; PMID 9645950, 17145710]

Intercellular roles and location: intracellular